AT5G54930 regulon
Arabidopsis thaliana, AGRIS AtRegNet

Regulator gene: AT hook motif-containing protein

Targets (2):
- BLH3 (AT1G75410), BEL1-like homeodomain 3: direct, Taylor-Teeples et al. 2014, PMID 25533953
- CYP98A3 (AT2G40890), cytochrome P450, family 98, subfamily A, polypeptide 3: direct, PMID 25533953
